IDH1: innate immunity interactions
Curated in InnateDB. Organism: Homo sapiens.

IDH1 interacts with ELAVL1 (physical association; IDH1 rna). anti bait coimmunoprecipitation, epithelial cell, cervical cancer cell line, PMID 19322201